VEGF signaling in cells
Potential Therapeutic Actions of Flavonoids Present in Propolis That Modulate Vascular Endothelial Growth Factor Signaling to Regulate Angiogenesis. Yipeng Lin, et al. Phytother Res. 2025 Aug 09;39(9). PMC12423498, F1

Overview of VEGF signaling in cells. The binding of VEGF‐A to VEGFR2 activates PLCγ–PKC signaling, which activates Raf and MEK signaling and the downstream ERK pathway. These pathways modulate cell proliferation, migration, and homeostasis. The binding of VEGF‐A to VEGFR2 can also induce the activation of PI3K, which increases PIP3 accumulation and Akt/PKB phosphorylation, which inhibits cell apoptosis by inhibiting the phosphorylation of Caspase 9 and the activation of Caspase 3. Akt/PKB also activates eNOS, which generates NO and modulates vascular permeability and cellular migration. The interaction of VEGF‐A with VEGFR2 can also stimulate c‐SRC and VE‐cadherin to promote vascular permeability and leakage. DAG, diacylglycerol; eNOS, endothelial nitric oxide synthase; ERK, extracellular signal‐regulated kinase; MEK, mitogen‐activated protein kinase; NO, nitric oxide; PI3K, phosphoinositide 3‐kinase; PIP3, phosphatidylinositol‐3,4,5‐triphosphate; PKC, protein kinase C; PLCγ, phospholipase C γ

Automatic matches of the figure's words to Homo sapiens gene names (unchecked): ZHX2, ARAF, BRAF, RAF1, PRRT2, PRKCA, PRKCB, PRKCD, PRKCE, PRKCG, PRKCH, PRKCI, PRKCQ, PRKCZ, PRKD3, VEGFA, KDR, PLCG1, PLCG2, SH2D2A, CASP1, CASP2, CASP4, CASP5, CASP6, CASP8, CASP9, CASP10, CASP12, CASP14, CASP3, CASP7, AKT1, PTK2B, AKT2, AKT3, SRC, CDH5, MAP2K7, MAP2K1, MAP2K2, EPHB2, MAPK1, MAPK3, NOS3, ENO4
